Automatic matches of the figure's words to Homo sapiens gene names (unchecked): CYP2C9, CYP2B6, NEUROG1

Caption: Propofol metabolic pathway. CYP cytochrome P450, UDP uridine 5′-diphosphate
Paper: Clinical Pharmacokinetics and Pharmacodynamics of Propofol. Marko M. Sahinovic, et al. Clin Pharmacokinet. 2018;57(12):1539-1558. PMC6267518, F1
Pathway figure: Propofol metabolic pathway
